Galactose and palmitic acid
KEGG drug D03935
Also called: Levovist (TN)

## Properties
Component: Alfa-D-galactopyranose, Palmitic acid

## Efficacy
Diagnostic aid (contrast medium)

## Cross-references
PubChem: 47205923
